Transferred to 2.6.1.85
EC 6.3.5.8
Class: Ligases > Forming carbon-nitrogen bonds > Carbon-nitrogen ligases with glutamine as amido-N-donor

## Comment
- Transferred entry: aminodeoxychorismate synthase. Now EC 2.6.1.85, aminodeoxychorismate synthase. As ATP is not hydrolysed during the reaction, the classification of the enzyme as a ligase was incorrect

## History
- EC 6.3.5.8 created 2003, deleted 2007
